Pathway figure: Processed lateral root of Aconitum carmichaelii Debx.: A review of cardiotonic effects and cardiotoxicity on molecular mechanisms
Paper: Processed lateral root of Aconitum carmichaelii Debx.: A review of cardiotonic effects and cardiotoxicity on molecular mechanisms. Jing Zhang, et al. Front Pharmacol. 2022;13:1026219. PMC9618827, F3

Caption: Molecular mechanisms of the cardiotonic effect of Fuzi. Total alkaloids, polysaccharide and water-soluble alkaloids of Fuzi are the main components of cardiac activity. Total alkaloids inhibit myocardial fibrosis mainly by regulating the RAAS system. Polysaccharide promote autophagy and inhibit vascular calcification and apoptosis by regulating AMPK, JAK/STAT pathways and exerting antioxidant effects. Water-soluble alkaloids regulate PI3K/AKT signaling pathway to inhibit apoptosis, and regulate mitochondria-mediated pathways to promote mitochondrial energy metabolism.
